berberrubine
Homo sapiens, Comparative Toxicogenomics Database, MeSH C115958

Interactions in context:
- [dehydrocostus lactone co-treated with berberrubine] results in increased expression of BAX protein (PMID 37142148)
- [dehydrocostus lactone co-treated with berberrubine] results in decreased expression of BCL2 protein (PMID 37142148)
- [dehydrocostus lactone co-treated with berberrubine] results in increased expression of CASP3 protein (PMID 37142148)
- berberrubine binds to and results in decreased activity of IMPDH2 protein (PMID 37871880)
- berberrubine inhibits the reaction [Inosine Monophosphate binds to IMPDH2 protein] (PMID 37871880)

Effects on cell and tissue processes:
- berberrubine results in increased apoptotic process, in Stomach, Cell Line, Tumor (PMID 37142148)
- [dehydrocostus lactone co-treated with berberrubine] results in increased apoptotic process, in Stomach, Cell Line, Tumor (PMID 37142148)
- berberrubine results in decreased cell population proliferation, in Colon, Cell Line, Tumor (PMID 37871880)
- Guanosine inhibits the reaction [berberrubine results in decreased cell population proliferation], in Colon, Cell Line, Tumor (PMID 37871880)
- berberrubine results in decreased cellular metabolic process, in Stomach, Cell Line, Tumor (PMID 37142148)
- [berberrubine affects mitotic cell cycle process] which results in increased G2/M transition of mitotic cell cycle, in Stomach, Cell Line, Tumor (PMID 37142148)
- [[berberrubine co-treated with dehydrocostus lactone] affects mitotic cell cycle process] which results in increased G2/M transition of mitotic cell cycle, in Stomach, Cell Line, Tumor (PMID 37142148)
- berberrubine affects mitotic cell cycle process, in Stomach, Cell Line, Tumor (PMID 37142148)
- [berberrubine co-treated with dehydrocostus lactone] affects mitotic cell cycle process, in Stomach, Cell Line, Tumor (PMID 37142148)
- [berberrubine co-treated with dehydrocostus lactone] results in decreased wound healing, spreading of cells, in Stomach, Cell Line, Tumor (PMID 37142148)
- berberrubine results in decreased wound healing, spreading of cells, in Stomach, Cell Line, Tumor (PMID 37142148)
